Foeniculum vulgare fruit
Mus musculus, Comparative Toxicogenomics Database, MeSH C000713215

Interactions in context:
- Foeniculum vulgare fruit inhibits the reaction [Loperamide results in decreased expression of ANO1 mRNA] (PMID 37375548)
- Foeniculum vulgare fruit inhibits the reaction [Loperamide results in decreased expression of ANO1 protein] (PMID 37375548)
- Foeniculum vulgare fruit inhibits the reaction [Loperamide results in decreased expression of HTR4 mRNA] (PMID 37375548)
- Foeniculum vulgare fruit inhibits the reaction [Loperamide results in decreased expression of MYLK mRNA] (PMID 37375548)
- Foeniculum vulgare fruit inhibits the reaction [Loperamide results in decreased expression of NOS1 protein] (PMID 37375548)
- Foeniculum vulgare fruit inhibits the reaction [Loperamide results in decreased expression of RYR3 mRNA] (PMID 37375548)
- Foeniculum vulgare fruit inhibits the reaction [Loperamide results in decreased expression of TRPM7 protein] (PMID 37375548)

Effects on cell and tissue processes:
- Foeniculum vulgare fruit inhibits the reaction [Loperamide results in decreased intestinal motility], in Intestines (PMID 37375548)
